Relations of Homo sapiens DPEP2 in Comparative Toxicogenomics Database, through Pathway Commons
Pathway Commons computed the links between genes from records about chemicals. Many just mean that two genes share a chemical or a treatment in the cited papers.

DPEP2 is affected by 17beta-estradiol [PMID 19619570]; 2,3,7,8-tetrachlorodibenzodioxine [PMID 19619570]; 4,4'-sulfonyldiphenol [PMID 31601247]; CGP 52608 [PMID 28238834]; benzo[a]pyrene [PMID 27901495]; diuron [PMID 35967413]; fulvestrant [PMID 31601247]; nickel atom [PMID 25583101]; ozone [PMID 35430440]; urethane [PMID 28818685].
DPEP2 is in a complex with RORA.